Curated chemical-gene interactions, Comparative Toxicogenomics Database
Organism: Homo sapiens

The compound results in decreased expression of mRNA:
- NRF1, SDHC (PMID 16579640)

The compound results in increased expression of mRNA:
- CASP3 (PMID 15939500)

Interactions in context:
- the compound inhibits the reaction [Doxorubicin results in increased expression of ABCB1 protein] (PMID 16579640)
- the compound promotes the reaction [Doxorubicin results in increased expression of APAF1 mRNA] (PMID 15939500)
- [Doxorubicin co-treated with the compound] results in increased expression of ATP6V0E1 mRNA (PMID 16579640)
- the compound promotes the reaction [Doxorubicin results in increased expression of BAX mRNA] (PMID 15939500)
- the compound inhibits the reaction [Doxorubicin results in increased expression of BCL2 mRNA] (PMID 15939500)
- the compound inhibits the reaction [Doxorubicin results in increased expression of BCL2L1 mRNA] (PMID 15939500)
- the compound promotes the reaction [Doxorubicin results in increased expression of CASP3 mRNA] (PMID 15939500)
- the compound promotes the reaction [Doxorubicin results in increased expression of CASP9 mRNA] (PMID 15939500)
- [Doxorubicin co-treated with the compound] results in increased expression of DNAJA1 mRNA (PMID 16579640)
- [Doxorubicin co-treated with the compound] results in increased expression of HSPA8 mRNA (PMID 16579640)
- [Doxorubicin co-treated with the compound] results in increased expression of MT1G mRNA (PMID 16579640)
- [Doxorubicin co-treated with the compound] results in increased expression of MT1L mRNA (PMID 16579640)
- [Doxorubicin co-treated with the compound] results in increased expression of MT2A mRNA (PMID 16579640)
- [Doxorubicin co-treated with the compound] results in increased expression of PDCD5 mRNA (PMID 16579640)
- [Doxorubicin co-treated with the compound] results in decreased expression of TFF1 mRNA (PMID 16579640)
- the compound promotes the reaction [Doxorubicin results in increased expression of TP53 mRNA] (PMID 15939500)
- [Doxorubicin co-treated with the compound] results in increased expression of TUBB mRNA (PMID 16579640)

Compound: pluronic block copolymer p85 (MeSH C422648)
